dihydrexidine
Rattus norvegicus, Comparative Toxicogenomics Database, MeSH C061532

Dihydrexidine results in increased expression of mRNA:
- Fos (PMID 14960337)

Interactions in context:
- COMT protein results in increased methylation of dihydrexidine (PMID 11160877)
- dihydrexidine binds to and results in increased activity of DRD1 protein (PMID 14960337, 15075630)
- [dihydrexidine binds to and results in increased activity of DRD1 protein] which affects the susceptibility to Amphetamine (PMID 14960337)
- dihydrexidine binds to and results in increased activity of DRD5 protein (PMID 14960337)
- [dihydrexidine binds to and results in increased activity of DRD5 protein] which affects the susceptibility to Amphetamine (PMID 14960337)
- SCH 23390 inhibits the reaction [dihydrexidine results in increased expression of FOS mRNA] (PMID 14960337)
